EC 6.3.2.30: cyanophycin synthase (L-arginine-adding)

Other names: cyanophycin synthetase; multi-L-arginyl-poly-L-aspartate synthase
Class: Ligases (EC 6.-.-.-) > Forming carbon-nitrogen bonds (EC 6.3.-.-) > Acid--amino-acid ligases (peptide synthases) (EC 6.3.2.-)
Reaction catalysed:
- [L-4-(L-arginin-2-N-yl)aspartate](n)-L-aspartate + L-arginine + ATP = [L-4-(L-arginin-2-N-yl)aspartate](n+1) + ADP + phosphate + H(+)
Rhea reactions: [L-4-(L-arginin-2-N-yl)aspartate](n)-L-aspartate + L-arginine + ATP = [L-4-(L-arginin-2-N-yl)aspartate](n+1) + ADP + phosphate + H(+) (RHEA:23888)
Comments:
- Both this enzyme and EC 6.3.2.29 are required for the elongation of cyanophycin, which is a protein-like cell inclusion that is unique to cyanobacteria and acts as a temporary nitrogen store.
- Both enzymes are found in the same protein but have different active sites.
- Both L-Asp and L-Arg must be present before either enzyme will display significant activity.
- Canavanine and lysine can be incoporated into the polymer instead of arginine.

Swiss-Prot proteins (5 in 5 organisms):
- Crocosphaera subtropica (strain ATCC 51142 / BH68) (Cyanothece sp. (strain ATCC 51142)): cphA (Q9KGY4)
- Geminocystis herdmanii (strain PCC 6308) (Synechocystis sp. (strain PCC 6308)): cphA (P56947)
- Nostoc sp. (strain PCC 7120 / SAG 25.82 / UTEX 2576): cphA (P58572)
- Synechocystis sp. (strain ATCC 27184 / PCC 6803 / Kazusa): cphA (P73833)
- Trichormus variabilis (strain ATCC 29413 / PCC 7937) (Anabaena variabilis): cphA (O86109)
